Blockade of TRPM7 Alleviates Chondrocyte Apoptosis and Articular Cartilage Damage in the Adjuvant Arthritis Rat Model Through Regulation of the Indian Hedgehog Signaling Pathway
Blockade of TRPM7 Alleviates Chondrocyte Apoptosis and Articular Cartilage Damage in the Adjuvant Arthritis Rat Model Through Regulation of the Indian Hedgehog Signaling Pathway. Ganggang Ma, et al. Front Pharmacol. 2021;12:655551. PMC8076952, F8

Schematic depicting the roles of TRPM7 and IHH in articular chondrocyte apoptosis. SNP triggers an increase in TRPM7 and IHH and promotes the expression of apoptotic proteins, leading to chondrocyte apoptosis. Activation of TRPM7 and IHH also enhances expression of IL-6, MMP-13, and ADAMTS-5, which promotes cartilage damage and aggravates the process of arthritis.

Possible Homo sapiens genes, matched automatically to the figure's text: TRPM7, PTCH1, SMO, GLI3, GLI2, GLI1, BAX
Possible Mus musculus genes, matched automatically to the figure's text: Trpm7, Adamts5, Ptch1, Smo, Gli3, Gli2, Gli1, Bax
